Relations of Homo sapiens MIR7706 in Comparative Toxicogenomics Database, through Pathway Commons

MIR7706 is affected by decabromodiphenyl ether [PMID 34166751]; sodium arsenite [PMID 34032870].